Pathway figure: Summary: impact of chemotherapy on CAF-S1 and CD8 T cell density in HGSOC
Paper: Residual ANTXR1+ myofibroblasts after chemotherapy inhibit anti-tumor immunity via YAP1 signaling pathway. Monika Licaj, et al. Nat Commun. 2024;15(NA). PMC10861537, F7
Automatic matches of the figure's words to Homo sapiens gene names (unchecked): FAP, ANTXR1, YAP1, PRF1, GZMB

Caption: HGSOC TME is heterogeneous and composed of different CAF subsets, including the FAP+ CAF-S1 and FAP- CAF-S4 myofibroblastic populations. Chemotherapy globally increases the stromal content, but reduces the proportions of both CAF-S1 and CAF-S4 myofibroblasts. The combination of several high-throughput technologies shows that, among the CAF-S1 population, the content in the ANTXR1+ ECM-myCAF cluster decreases the most following chemotherapy, while the proportion of the ANTXR1- detox-iCAF cluster increases. Concomitantly, chemotherapy increases CD8+ T lymphocyte density. Indeed, ECM-myCAF reduce CD8+ T cell cytotoxicity through the YAP1 signaling pathway, thereby explaining that the more the content in ECM-myCAF decrases after chemotherapy, the more CD8+ T cell infiltrate the tumor upon treatment. Figure 7 was created with Biorender.com
